Caption: The EGFR/EGFRvIII pathway contributes to the progression of GBM. While PI3K and RAS/MAPK activation is stronger in EGFRvIII-expressing cells, EGFRwt commonly stimulates MAPK and STAT3, encouraging tumor growth. Meanwhile, EGFRvIII is constitutively activated and primarily initiates the PI3K pathway, which is involved in tumor invasion and survival.
Paper: Understanding Glioblastoma Signaling, Heterogeneity, Invasiveness, and Drug Delivery Barriers. Nadin Rabah, et al. Int J Mol Sci. 2023 Sep;24(18):14256. PMC10532387, F2
Pathway figure: Understanding Glioblastoma Signaling, Heterogeneity, Invasiveness, and Drug Delivery Barriers
